Aging_Study_Quadrant2 (Virtual Cell model, repository virtualcell/vcdb)

cloned from '705dataset2' owned by user pallyjoel
cloned from '2012-06-08-SampleBistab' owned by user mblinov
cloned from '2012-05-17-SampleBistab' owned by user pallyjoel
cloned from '2012-05-01-bistab' owned by user mblinov
cloned from '2012-04-24-bistab' owned by user pallyjoel
cloned from '2012-04-05-bistab' owned by user mblinov


Species
- Death: initial 0
- Frailty: initial 45
- Robustness: initial 55
- IL6: initial 0.00206
- IGF1: initial 69

Reactions
1. r1: (nothing) => IGF1
   modifier: IL6 (lowers the rate)
   rate = (k2 / (1.0 + ((KscalIL6 * IL6) ^ m)))
   in Blood
2. r2: IL6 => (nothing)
   rate = (k3 + (k4 * IL6))
   in Blood
3. r3: IGF1 => (nothing)
   rate = (k5 + (k6 * IGF1))
   with k5 = 0 uM.s-1, k6 = 0.01 s-1
   in Blood
4. r4: Frailty <=> Robustness
   modifier: IGF1 (raises the rate)
   rate = (kr * Frailty * IGF1)
   in Blood
5. r5: Robustness <=> Frailty
   modifier: IL6 (raises the rate)
   rate = (kf * Robustness * IL6)
   in Blood
6. r6: Frailty <=> Death
   modifier: IL6 (raises the rate)
   rate = (kd * Frailty * IL6)
   in Blood
7. r0: (nothing) => IL6
   modifier: IGF1 (lowers the rate)
   rate = (k1 / (1.0 + ((KscalIGF * IGF1) ^ n)))
   in Blood

Parameters
k1 = 0.01; k2 = 4.5518; k3 = 0 uM.s-1; k4 = 0.072 s-1; n = 2; kr = 1 uM-1.s-1; kf = 1 uM-1.s-1; kd = 0.001 uM-1.s-1; m = 2; KscalIL6 = 1000 uM-1; KscalIGF = 0.1 uM-1